# PPP1CA
Type: protein
Organism: Homo sapiens
Identifier: P62136
Protein name: Serine/threonine-protein phosphatase PP1-alpha catalytic subunit

Curated causal relations that act on it:
PHACTR1 (Phosphatase and actin regulator 1) up-regulates the activity of PPP1CA by binding.
  Evidence (PMID 21939755; Homo sapiens, HUVEC cell): Phactr-1 was previously identified as protein phosphatase 1 (PP1) α-interacting protein that possesses actin-binding domains. We showed that Phactr-1 depletion decreased PP1 activity, disrupted the fine-tuning of actin polymerization and impaired lamellipodial dynamics. Taken together our results strongly suggest that Phactr-1 is a key component in the angiogenic process.

PPP1R15A (Protein phosphatase 1 regulatory subunit 15A) up-regulates the activity of PPP1CA by binding.
  Evidence (PMID 11381086; in vitro): GADD34 formed a complex with the catalytic subunit of protein phosphatase 1 (PP1c) that specifically promoted the dephosphorylation of eIF2α in vitro. Mutations that interfered with the interaction with PP1c prevented the dephosphorylation of eIF2α and blocked attenuation of CHOP by GADD34

SHOC2 (Leucine-rich repeat protein SHOC-2) up-regulates the activity of PPP1CA by binding.
  Evidence (PMID 16630891; Homo sapiens, HEK-293 cell): Using a proteomics approach, we have identified a complex comprised of Shoc2/Sur-8 and the catalytic subunit of protein phosphatase 1 (PP1c) as a highly specific M-Ras effector. M-Ras targets Shoc2-PP1c to stimulate Raf activity by dephosphorylating the S259 inhibitory site

SMAD7 (SMAD family member 7) up-regulates PPP1CA by binding.
  Evidence (PMID 16571110; Homo sapiens): Smad7, induced by alk1 activation, recruits pp1? To alk1 and thereby inhibits tgf-?/Alk1-induced smad1/5 phosphorylation in ecs

PPP1R1B (Protein phosphatase 1 regulatory subunit 1B) down-regulates the activity of PPP1CA by binding.
  Evidence (PMID 10604473; Homo sapiens, neuron): DARPP-32 (dopamine and cyclic AMP-regulated phospho-protein, relative molecular mass 32,000) is converted into an inhibitor of protein phosphatase 1 when it is phosphorylated by protein kinase A (PKA) at threonine 34.

PPP1R1C (Protein phosphatase 1 regulatory subunit 1C) down-regulates the activity of PPP1CA by binding.
  Evidence (PMID 18310074): IPP5, a novel inhibitor of protein phosphatase 1, suppresses tumor growth and progression of cervical carcinoma cells by inducing G2/M arrest

PPP1R2 (Protein phosphatase inhibitor 2) down-regulates PPP1CA by binding.
  Evidence (PMID 18250156; Homo sapiens): Atm phosphorylates i-2 on serine 43, leading to the dissociation of the pp1-i-2 complex and the activation of pp1.

PPP1R8 (Nuclear inhibitor of protein phosphatase 1) down-regulates the activity of PPP1CA by binding.
  Evidence (PMID 1322907; in vitro): We have purified two of these nuclear inhibitors of PP-1 (NIPP-1a and NIPP-1b) until homogeneity.

CDK1 (Cyclin-dependent kinase 1) down-regulates the activity of PPP1CA by phosphorylation at Thr320 (NPGGRPItPPRNSAK).
  Evidence (PMID 12202491; Homo sapiens): Both of these pp1 isoforms contain an arg-pro-ile/val-thr-pro-pro-arg sequence near the c terminus, a known site of phosphorylation by cdc/cdk kinases, and phosphorylation attenuates phosphatase activity.

CDK2 (Cyclin-dependent kinase 2) down-regulates the activity of PPP1CA by phosphorylation at Thr320 (NPGGRPItPPRNSAK).
  Evidence (PMID 12202491; Homo sapiens): Both of these pp1 isoforms contain an arg-pro-ile/val-thr-pro-pro-arg sequence near the c terminus, a known site of phosphorylation by cdc/cdk kinases, and phosphorylation attenuates phosphatase activity

CDK5 (Cyclin-dependent kinase 5) down-regulates the activity of PPP1CA by phosphorylation at Thr320 (NPGGRPItPPRNSAK).
  Evidence (PMID 12202491; Homo sapiens): Pp1 isoforms contain an arg-pro-ile/val-thr-pro-pro-arg sequence near the c terminus, a known site of phosphorylation by cdc/cdk kinases, and phosphorylation attenuates phosphatase activity. Increasing doses of cdk2 resulted in increased phosphorylation of the thr-320 site. Phosphorylation of this site in pp1 corresponded to decreased pp1 activity.
  Evidence (PMID 17202132; Homo sapiens): We observed that phosphorylation of protein phosphatase 1 (PP1) on Thr320 is reduced in brain extracts from Egr-1-/- mice, indicating that a kinase downstream of Egr-1 phosphorylates PP1. In HEK 293 cells co-transfected with PP1 and Cdk5, Cdk5 phosphorylates PP1. In vitro, Cdk5 purified from bovine brain phosphorylates bacterially expressed recombinant PP1

LMTK2 (Serine/threonine-protein kinase LMTK2) down-regulates the activity of PPP1CA by phosphorylation at Thr320 (NPGGRPItPPRNSAK).
  Evidence (PMID 12393858; Homo sapiens): Kpi-2 kinase domain phosphorylated protein phosphatase-1 (pp1c) at thr(320), which attenuated pp1c activity.